Curated chemical-gene interactions, Comparative Toxicogenomics Database
Organism: Mus musculus

The compound results in increased expression of protein:
- Cdkn1a, Cdkn2a, Mre11a, Rad50, Rb1 (PMID 20685613)

The compound results in increased phosphorylation of protein:
- Atm (PMID 19197993)

The compound results in decreased expression of protein:
- Terf2 (PMID 20685613)

Interactions in context:
- [the compound results in increased phosphorylation of ATM protein] which results in increased phosphorylation of H2AX protein (PMID 19197993)
- TRPA1 protein results in increased susceptibility to the compound (PMID 19036859)

Compound: Isocyanates (MeSH D017953)
